Tricarboxylic acid cycle in Leptospira interrogans serogroup Icterohaemorrhagiae serovar copenhageni (strain Fiocruz L1-130)

Class: Carbohydrate metabolism

Sub-pathway: (S)-malate from fumarate
Step 1 of 1: Fumarate hydratase class II, gene fumC (LIC_10162), UniProt Q72VY3, EC 4.2.1.2
  (S)-malate = fumarate + H2O [RHEA:12460]
  Location: Cytoplasm
  Function: Involved in the TCA cycle. Catalyzes the stereospecific interconversion of fumarate to L-malate.
  Evidence for the pathway: by sequence model

Sub-pathway: succinate from succinyl-CoA (ligase route)
Step 1 of 1: Succinate--CoA ligase [ADP-forming] subunit beta, gene sucC (LIC_12573), UniProt Q72PA2, EC 6.2.1.5
  succinyl-CoA + ADP + phosphate => succinate + ATP + CoA [RHEA:17661]
  succinyl-CoA + GDP + phosphate => GTP + succinate + CoA [RHEA:22120]
  Cofactors: Mg(2+)
  Evidence for the pathway: by sequence model
